Reactions and enzymes of one metabolic pathway
- icosanoyl-CoA 5-desaturase (EC 1.14.19.10): icosanoyl-CoA + 2 ferrocytochrome b5 + O2 + 2 H+ = (Z)-icos-5-enoyl-CoA + 2 ferricytochrome b5 + 2 H2O
   note: natural substrates, protein
   ids: MetaCyc RXN-8372; BRENDA BR51299
Gene names in square brackets are Swiss-Prot proteins with that EC number.

Pathway: (5Z)-icosenoate biosynthesis (MetaCyc pathway; reactions matched in BKMS-react)